MNXR159423: 2-lysophosphatidylethanolamine O-acyl transferase (16:0/18:1(9Z))

Reaction: Phosphatidylethanolamine(16:0/18:1(9Z)) + CoA = (9Z)-octadecenoyl-CoA + 1-hexadecanoyl-sn-glycero-3-phosphoethanolamine
Not balanced or not checked.

The same reaction in each source database:
- BiGG LPEAT_PALM_OLE_sn2_c (2-lysophosphatidylethanolamine O-acyl transferase (16:0/18:1(9Z))): Coenzyme A + Phosphatidylethanolamine(16:0/18:1(9Z)) = Octadecenoyl-CoA (n-C18:1CoA) + 1-Acyl-sn-glycero-3-phosphoethanolamine (n-C16:0)
